Lisuride Drug Metabolism (PW132580)

Organism: Homo sapiens
Category: Metabolic

Summary:
Lisuride is a drug that is not metabolized by the human body as determined by current research and biotransformer analysis. Lisuride passes through the liver and is then excreted from the body mainly through the kidney.

Proteins:
Solute carrier organic anion transporter family member 1B1 (SLCO1B1, Q9Y6L6)

Compounds and other labels in the diagram:
Lisuride; Liver

References:
PMID 29126136